CMP-3-deoxy-D-manno-octulosonate biosynthesis in Rhizobium etli (strain ATCC 51251 / DSM 11541 / JCM 21823 / NBRC 15573 / CFN 42)

Class: Nucleotide-sugar biosynthesis

Sub-pathway: CMP-3-deoxy-D-manno-octulosonate from 3-deoxy-D-manno-octulosonate and CTP
Step 1 of 1: 3-deoxy-manno-octulosonate cytidylyltransferase, gene kdsB (RHE_CH00132), UniProt Q2KDX9, EC 2.7.7.38
  3-deoxy-alpha-D-manno-oct-2-ulosonate + CTP = CMP-3-deoxy-beta-D-manno-octulosonate + diphosphate [RHEA:23448]
  Location: Cytoplasm
  Function: Activates KDO (a required 8-carbon sugar) for incorporation into bacterial lipopolysaccharide in Gram-negative bacteria.
  Evidence for the pathway: by sequence model
